Glycerophospholipid metabolism in Streptococcus pyogenes serotype M18 (strain MGAS8232)

Class: Membrane lipid metabolism

Member: Glycerol-3-phosphate dehydrogenase [NAD(P)+], gene gpsA (spyM18_0212), UniProt P68889, EC 1.1.1.94
  dihydroxyacetone phosphate + NADH + H(+) => sn-glycerol 3-phosphate + NAD(+) [RHEA:11092]
  dihydroxyacetone phosphate + NADPH + H(+) => sn-glycerol 3-phosphate + NADP(+) [RHEA:11096]
  Location: Cytoplasm
  Evidence for the pathway: by sequence model
